A KEGG ortholog group

## Functional classification
* KEGG Orthology (KO) > Brite Hierarchies > Protein families: genetic information processing > Transcription factors
* Transcription factors > Eukaryotic type > Helix-turn-helix > Tryptophan clusters Ets-type

This ortholog is ETS translocation variant 2.
KEGG ortholog K09432
Symbol: ETV2, ER71

## Genes in model organisms
* Homo sapiens (human): ETV2
* Mus musculus (house mouse): Etv2
* Rattus norvegicus (rat): Etv2

## References
* De Haro L and Janknecht R. Functional analysis of the transcription factor ER71 and its activation of the matrix metalloproteinase-1 promoter. Nucleic Acids Res 30:2972-9 (2002) PMID:12087183
